# PPP1R12B
Organism: Homo sapiens
Identifier: O60237
Protein name: Protein phosphatase 1 regulatory subunit 12B

Regulation collected from pathway and interaction resources:
ROCK1 (Rho-associated protein kinase 1) inhibits PPP1R12B [Cui2007, PhosphoSite, SIGNOR, Wang, iPTMnet; PMID 16431080, 22937917]
PPP1R14A (Protein phosphatase 1 regulatory subunit 14A) inhibits PPP1R12B [CA1, Cui2007, Wang; PMID 12495628]
Signalling regulators without a cited paper, each inhibits PPP1R12B: ROCK2 [Cui2007, Wang]
AR (Androgen receptor) regulates transcription of PPP1R12B [HTRIdb; PMID 20610535]
FOXP3 (Forkhead box protein P3) regulates transcription of PPP1R12B [HTRIdb; PMID 20554955]
hsa-miR-196b-5p targets the mRNA of PPP1R12B [miRTarBase; PMID 35503407]
hsa-miR-4463 targets the mRNA of PPP1R12B [miRTarBase; PMID 35064454]
Phosphorylation at Thr646 by ROCK1 [PhosphoSite, SIGNOR; PMID 22937917]
Binding partners, no direction known: IL16 [HPRD, InnateDB, Lit-BM-17, SPIKE; PMID 12923170, 16189514]; PPP1CB [BioGRID, HINT, HPRD, SPIKE; PMID 9570949, 26496610, 26871637, 27880917, 28330616, 33961781, 16189514]

Intercellular roles and location: intracellular
NetPath pathways: Thymic stromal lymphopoietin (TSLP)